Organism: Homo sapiens
Source: miRTarBase
Content: experimentally tested microRNA to target interactions; genes are those of the organism named

Repressed targets with strong evidence (21):
- ATP8A2 (ATPase phospholipid transporting 8A2): Luciferase reporter assay; PMID 26891291
- CALN1 (calneuron 1): Luciferase reporter assay, Microarray, qRT-PCR, Western blot; PMID 24810858
- CDC6 (cell division cycle 6): Luciferase reporter assay, qRT-PCR, Western blot; PMID 24532688
- DDB2 (damage specific DNA binding protein 2): qRT-PCR, Western blot; PMID 28061476
- GATA2 (GATA binding protein 2): Luciferase reporter assay, Western blotting, RNA-seq; PMID 33513878
- GPR55 (G protein-coupled receptor 55): Luciferase reporter assay, Western blot; PMID 25889562
- GSK3B (glycogen synthase kinase 3 beta): ELISA, Immunofluorescence, Luciferase reporter assay, qRT-PCR, Western blotting; PMID 32481626
- HDAC4 (histone deacetylase 4): Luciferase reporter assay; PMID 27349231
- HDAC5 (histone deacetylase 5): Luciferase reporter assay; PMID 27349231
- HDAC6 (histone deacetylase 6): Luciferase reporter assay; PMID 27349231
- MITF (melanocyte inducing transcription factor): Flow, Immunohistochemistry, Luciferase reporter assay, Microarray, qRT-PCR, Western blot (site ttggtgcatcaaaatttgcagcatacaaatacctgagagctgtgatttaa, ttggtgcatcaaaatttgca-------aatacctgagagctgtgatttaa); PMID 24335901
- MMP13 (matrix metallopeptidase 13): Luciferase reporter assay, Western blotting, RNA-seq; PMID 33513878
- MMP14 (matrix metallopeptidase 14): Luciferase reporter assay, Western blotting, RNA-seq; PMID 33513878
- NOMO1 (NODAL modulator 1): Luciferase reporter assay, Western blot (site gcCUGUGCUGCUGGGCCCGCACCc); PMID 22832245
- PPP2CA (protein phosphatase 2 catalytic subunit alpha): ELISA, Immunofluorescence, Luciferase reporter assay, qRT-PCR, Western blotting; PMID 32481626
- RB1 (RB transcriptional corepressor 1): Luciferase reporter assay, qRT-PCR; PMID 19926638
- REPS2 (RALBP1 associated Eps domain containing 2): Luciferase reporter assay (site GUGCGAGAACCUCAACCGCACCU, GUGCGAGAACCUCAACCACGCCU); PMID 27120794
- RUNX1 (RUNX family transcription factor 1): Luciferase reporter assay, qRT-PCR, Western blot (site UUAUUUUUAAUUUUUCCGCACCU, UUAUUUUUAAUUUUUCCGAGAAU); qRT-PCR, Western blot (site 5'UUAUUUUUAAUUUUUCCGCACCU3'); PMID 24388988, 26931432
- TGFB1 (transforming growth factor beta 1): Immunofluorescence, Luciferase reporter assay, qRT-PCR, Western blot; PMID 26417995
- TGFBI (transforming growth factor beta induced): Luciferase reporter assay, QRTPCR, Western blot (site uuuaauguacaugggCCGCACCa); PMID 24988946
- TP53 (tumor protein p53): ChIP-seq, , Immunoprecipitaion (IP), Luciferase reporter assay, qRT-PCR, Western blotting (site GGGGCCCACUUCCCGUACUA); PMID 31734182

Weak evidence from HITS-CLIP, PMID 21572407 (1):
MAFF

Weak evidence from HITS-CLIP, PMID 23313552 (3):
STX4, FNDC3B, LYRM4

Weak evidence from HITS-CLIP, PMID 23706177 (1):
- FLG2 (filaggrin 2)

Weak evidence from HITS-CLIP, PMID 23824327 (29):
- AAK1 (AP2 associated kinase 1)
- AGO3 (argonaute RISC catalytic component 3)
- AKAP5 (A-kinase anchoring protein 5)
- ATP1B4 (ATPase Na+/K+ transporting family member beta 4)
- CNNM3 (cyclin and CBS domain divalent metal cation transport mediator 3)
- CYP51A1 (cytochrome P450 family 51 subfamily A member 1)
- DIS3L (DIS3 like exosome 3'-5' exoribonuclease)
- DNAJC10 (DnaJ heat shock protein family (Hsp40) member C10)
- DSTYK (dual serine/threonine and tyrosine protein kinase)
- ESYT2 (extended synaptotagmin 2)
- FITM2 (fat storage inducing transmembrane protein 2)
- GGA2 (golgi associated, gamma adaptin ear containing, ARF binding protein 2)
- GMEB1 (glucocorticoid modulatory element binding protein 1)
- HSD17B12 (hydroxysteroid 17-beta dehydrogenase 12)
- INAVA (innate immunity activator)
- INMT (indolethylamine N-methyltransferase)
- KIF1C (kinesin family member 1C)
- MICOS10 (mitochondrial contact site and cristae organizing system subunit 10)
- NFX1 (nuclear transcription factor, X-box binding 1)
- PIP4P2 (phosphatidylinositol-4,5-bisphosphate 4-phosphatase 2)
- POFUT4 (protein O-fucosyltransferase 4)
- PRPF6 (pre-mRNA processing factor 6)
- SCD5 (stearoyl-CoA desaturase 5)
- STRIP2 (striatin interacting protein 2)
- TFDP2 (transcription factor Dp-2)
- VCPIP1 (valosin containing protein interacting protein 1)
- WDR17 (WD repeat domain 17)
- ZNF556 (zinc finger protein 556)
- ZSCAN22 (zinc finger and SCAN domain containing 22)

Weak evidence from HITS-CLIP, PMID 27418678 (1):
- NMNAT2 (nicotinamide nucleotide adenylyltransferase 2)

Weak evidence from PAR-CLIP, PMID 20371350 (2):
- F2R (coagulation factor II thrombin receptor)
- MICAL2 (microtubule associated monooxygenase, calponin and LIM domain containing 2)

Weak evidence from PAR-CLIP, PMID 22012620 (2):
AACS, NAGK

Weak evidence from PAR-CLIP, PMID 23592263 (2):
- DDA1 (DET1 and DDB1 associated 1)
- REXO1 (RNA exonuclease 1 homolog)

Weak evidence from PAR-CLIP, PMID 24398324 (1):
KMT2D

Weak evidence from PAR-CLIP, PMID 26701625 (7):
- ATP6V0E1 (ATPase H+ transporting V0 subunit e1)
- CHERP (calcium homeostasis endoplasmic reticulum protein)
- FOXK1 (forkhead box K1)
- GATAD2A (GATA zinc finger domain containing 2A)
- LDHA (lactate dehydrogenase A)
- NUMA1 (nuclear mitotic apparatus protein 1)
- TBL3 (transducin beta like 3)

Weak evidence from PAR-CLIP, PMID 27292025 (6):
ARSA, FFAR1, KDM6B, MAPKAPK5, OTUD4, RPL10A

microRNA: hsa-miR-675-5p
